EC 2.4.2.6: nucleoside deoxyribosyltransferase (BRENDA) (part 4 of 5)
Reaction: 2-deoxy-D-ribosyl-base1 + base2 = 2-deoxy-D-ribosyl-base2 + base1

Protein in Chroococcidiopsis thermalis: Chro_1188 (K9TVX3) [Del Arco 2018]
Natural substrates and products in Chroococcidiopsis thermalis: CtNDT recognizes purine bases and their corresponding 2'-deoxynucleosides but is also proficient using cytosine and 2'-deoxycytidine as substrates [Del Arco 2018]
Substrates and products in Chroococcidiopsis thermalis: 2',3'-dideoxyadenosine + cytosine -> 2',3'-dideoxycytidine + adenine [Del Arco 2018]; 2',3'-dideoxyadenosine + guanine -> 2',3'-dideoxyguanosine + adenine [Del Arco 2018]; 2',3'-dideoxyadenosine + hypoxanthine -> 2',3'-dideoxyinosine + adenine [Del Arco 2018]; 2',3'-dideoxyinosine + adenine -> 2',3'-dideoxyadenosine + hypoxanthine [Del Arco 2018]; 2',3'-dideoxyinosine + guanine -> 2',3'-dideoxyguanosine + hypoxanthine [Del Arco 2018]; 2'-deoxyinosine + adenine -> 2'-deoxyadenosine + hypoxanthine [Del Arco 2018]; 2'-fluoro-2'-deoxyinosine + adenine -> 2'-fluoro-2'-deoxyadenosine + hypoxanthine [Del Arco 2018]; 2'-fluoro-2'-deoxyinosine + guanine -> 2'-fluoro-2'-deoxyguanosine + hypoxanthine [Del Arco 2018]; 9-beta-D-arabinofuranosyl adenine + cytosine -> ? [Del Arco 2018]; 9-beta-D-arabinofuranosyl adenine + guanine -> ? [Del Arco 2018]; 9-beta-D-arabinofuranosyl adenine + hypoxanthine -> ? [Del Arco 2018]; 9-beta-D-arabinofuranosyl guanine + adenine -> ? [Del Arco 2018]; 9-beta-D-arabinofuranosyl hypoxanthine + adenine -> ? [Del Arco 2018]; 9-beta-D-arabinofuranosyl hypoxanthine + guanine -> ? [Del Arco 2018]; CtNDT recognizes purine bases and their corresponding 2'-deoxynucleosides but is also proficient using cytosine and 2'-deoxycytidine as substrates, substrate specificity, overview. Cytidine does not react with 2',3'-dideoxyinosine, 2'-fluoro-2'-deoxyinosine, 9-beta-D-arabinofuranosyl guanine, and 9-beta-D-arabinofuranosyl hypoxanthine [Del Arco 2018]
KM in Chroococcidiopsis thermalis: Michaelis-Menten kinetics [Del Arco 2018]
Function in Chroococcidiopsis thermalis: evolution (a strict classification of CtNDTas either a type I or a type II NDT is not possible) [Del Arco 2018]; enzyme structure homology modeling, catalytic mechanism, overview. Glu88 is the catalytic residue whose carboxylate attacks the C1' of the nucleoside, is firmly positioned by the phenol of Tyr7. The carboxamide nitrogen of Asn118# and the Asp82 carboxylate recognize the O5' of the 2'-deoxyribose.Pro11 and Pro40 play a prominent role in making up the active site cavity. The heteroaromatic ring of the nucleobase is sandwiched between the phenyl rings of Phe14 and Phe41 on one side and the hydrophobic side chains of Val58 and Leu119# on the opposite side. The Met120# side chain sulfur appears close to the H1' atom, which suggests that it likely plays a role in transition state stabilization, together with the carboxylate of Asp62. The side chains of Tyr115' and possibly Asp53 can establish direct or water-bridged hydrogen bonds with the N7 of purines and the substituent on C6, be it an amino or a keto group. Asp62 of CtNDT plays a role in cytosine recognition, together with Arg43 and a protonated Asn44 [Del Arco 2018]
Subunits in Chroococcidiopsis thermalis: homotetramer [Del Arco 2018]
pH optimum in Chroococcidiopsis thermalis: 6-8.5 (assay at) [Del Arco 2018]
Temperature optimum in Chroococcidiopsis thermalis: 40-60 °C (assay at) [Del Arco 2018]
pH stability in Chroococcidiopsis thermalis: 3-7 (good activity and stability at) [Del Arco 2018]
Thermal stability in Chroococcidiopsis thermalis: 50-100 °C (good activity and stability at) [Del Arco 2018]
Organic solvents in Chroococcidiopsis thermalis: Acetone (stable at 20% v/v) [Del Arco 2018]; acetonitrile (stable at 20% v/v) [Del Arco 2018]; chloroform (loss of 30% activity at 20% v/v) [Del Arco 2018]; DMSO (loss of 10% activity at 20% v/v) [Del Arco 2018]; Ethanol (stable at 20% v/v) [Del Arco 2018]; Ethyl acetate (loss of 27% activity at 20% v/v) [Del Arco 2018]; Ethylene glycol (loss of 5% activity at 20% v/v) [Del Arco 2018]; Glycerol (loss of 40% activity at 20% v/v) [Del Arco 2018]; isopropanol (stable at 20% v/v) [Del Arco 2018]; Methanol (stable at 20% v/v) [Del Arco 2018]; CtNDT displays high activity (80-100%) in the presence of several water-miscible co-solvents in a proportion of up to 20% [Del Arco 2018]; N,N-dimethylformamide (loss of 25% activity at 20% v/v) [Del Arco 2018]; propylene glycol (loss of 10% activity at 20% v/v) [Del Arco 2018]
Cloning in Chroococcidiopsis thermalis: gene Chro_1188, sequence comparisons, recombinant expression of N-terminally His6-tagged enzyme in Escherichia coli strain BL21(DE3) [Del Arco 2018]
Purification in Chroococcidiopsis thermalis: recombinant His6-tagged enzyme from Escherichia coli strain BL21(DE3) by nickel affinity chromatography, preparative gel fitration, dialysis, and ultrafiltration [Del Arco 2018]
Application in Chroococcidiopsis thermalis: synthesis (the enzyme is successfully employed in the enzymatic production of several therapeutic nucleosides such as didanosine, vidarabine, and cytarabine) [Del Arco 2018]
Names used in Chroococcidiopsis thermalis: 2'-deoxyribosyltransferase [Del Arco 2018]; Chro_1188 [Del Arco 2018]; CtNDT [Del Arco 2018]; NDT [Del Arco 2018]; nucleoside 2-deoxyribosyltransferase [Del Arco 2018]

Protein in Leishmania mexicana: LMXM_23_1580 (E9AWJ0) [Crespo 2017]
Natural substrates and products in Leishmania mexicana: 2-deoxy-D-ribosyl-base1 + base2 -> 2-deoxy-D-ribosyl-base2 + base1 [Crespo 2017]
Substrates and products in Leishmania mexicana: 2',3'-dideoxyadenosine + guanine -> 2',3'-dideoxyguanosine + adenine [Crespo 2017]; 2',3'-dideoxyadenosine + hypoxanthine -> 2',3'-dideoxyinosine + adenine (high activity) [Crespo 2017]; 2',3'-dideoxyinosine + adenine -> 2',3'-dideoxyadenosine + hypoxanthine [Crespo 2017]; 2',3'-dideoxyinosine + guanine -> 2',3'-dideoxyguanosine + hypoxanthine (low activity) [Crespo 2017]; 2'-deoxyadenosine + guanine -> 2'-deoxyguanosine + adenine [Crespo 2017]; 2'-deoxyguanosine + adenine -> 2'-deoxyadenosine + guanine [Crespo 2017]; 2'-deoxyinosine + adenine -> 2'-deoxyadenosine + hypoxanthine [Crespo 2017]; 2'-deoxyinosine + guanine -> 2'-deoxyguanosine + hypoxanthine [Crespo 2017]; 2'-fluoro-2'-deoxyadenosine + guanine -> 2'-fluoro-2'-deoxyguanosine + adenine [Crespo 2017]; 2'-fluoro-2'-deoxyinosine + adenine -> 2'-fluoro-2'-deoxyadenosine + hypoxanthine (high activity) [Crespo 2017]; 2'-fluoro-2'-deoxyinosine + guanine -> 2'-fluoro-2'-deoxyguanosine + hypoxanthine (high activity) [Crespo 2017]; 9-beta-D-arabinofuranosyl adenine + guanine -> ? (low activity) [Crespo 2017]; 9-beta-D-arabinofuranosyl adenine + hypoxanthine -> ? (low activity) [Crespo 2017]; 9-beta-D-arabinofuranosyl guanine + adenine -> ? [Crespo 2017]; 9-beta-D-arabinofuranosyl guanine + hypoxanthine -> ? (low activity) [Crespo 2017]; 9-beta-D-arabinofuranosyl hypoxanthine + adenine -> ? [Crespo 2017]; 9-beta-D-arabinofuranosyl hypoxanthine + guanine -> ? (low activity) [Crespo 2017]
Function in Leishmania mexicana: physiological function (N-deoxyribosyltransferases catalyze the direct transfer of the 2'-deoxyribosyl moiety from a 2'-deoxynucleoside donor to a nucleobase acceptor through a one-step reaction) [Crespo 2017]
pH optimum in Leishmania mexicana: 7-8 [Crespo 2017]
pH range in Leishmania mexicana: 4-10 (over 6% of maximal activity within this range) [Crespo 2017]
Temperature optimum in Leishmania mexicana: 40-50 °C [Crespo 2017]
Temperature range in Leishmania mexicana: 20-90 °C (over 50% of maximal activity within this range) [Crespo 2017]
Thermal stability in Leishmania mexicana: 40 °C (purified recombinant enzyme LmPDT remains stable during 36 h at different pH values) [Crespo 2017]; 95 °C (purified recombinant enzyme LmPDT, 5 min, inactivation) [Crespo 2017]
Cloning in Leishmania mexicana: gene pdt, recombinant expression of His-tagged enzyme in Escherichia coli strain BL21(DE3) [Crespo 2017]
Purification in Leishmania mexicana: recombinant His-tagged enzyme from Escherichia coli strain BL21(DE3) by nickel affinity chromatography and preparative gel fitration [Crespo 2017]
Application in Leishmania mexicana: synthesis (potential of LmPDTas an industrial biocatalyst for enzymatic production of several natural and non-natural therapeutic nucleosides, such as vidarabine (ara A), didanosine (ddI), ddG, or 2'-fluoro-2'-deoxyguanosine) [Crespo 2017]
Names used in Leishmania mexicana: 2'-deoxyribosyltransferase [Crespo 2017]; LmPDT [Crespo 2017]; PDT [Crespo 2017]; type I NDT [Crespo 2017]

Protein in Peribacillus psychrosaccharolyticus: studied in [Fernandez-Lucas 2007, Fresco-Taboada 2014]
Natural substrates and products in Peribacillus psychrosaccharolyticus: 2'-deoxy-D-ribosyl-uracil + adenine <=> 2'-deoxy-D-ribosyl-adenine + uracil [Fernandez-Lucas 2007]; 2-deoxy-D-ribosyl-base1 + base2 -> 2-deoxy-D-ribosyl-base2 + base1 [Fresco-Taboada 2014]
Substrates and products in Peribacillus psychrosaccharolyticus: 2'-deoxyadenosine + 5-chlorouracil <=> 2'-deoxy-D-ribosyl-5-chlorouracil + adenine [Fernandez-Lucas 2007]; 2'-deoxyadenosine + 5-fluorouracil <=> 2'-deoxy-5-fluorouridine + adenine [Fernandez-Lucas 2007]; the enzyme is selective for 6-aminopurine compared to 6-oxopurines and for 2'-deoxyuridine compared to thymidine [Fernandez-Lucas 2007]; thymidine + adenine <=> 2'-deoxy-D-ribosyl-adenine + thymine [Fernandez-Lucas 2007]; 2'-deoxyuridine + 5-trifluorothymine -> 5-trifluorothymidine + uracil [Fresco-Taboada 2014]; 2'-deoxyuridine + adenine -> 2'-deoxyadenosine + uracil [Fresco-Taboada 2014]; 2'-deoxyuridine + thymidine -> 2'-deoxythymidine + uracil [Fresco-Taboada 2014]; the enzyme is not able to interchange the deoxyribosyl moiety between ribonucleosides and is free of nucleoside phosphorylases traces [Fresco-Taboada 2014]
Metals and ions in Peribacillus psychrosaccharolyticus: Na+ [Fresco-Taboada 2014]
Inhibitors (-) in Peribacillus psychrosaccharolyticus: NaCl (activity decreases 25% in presence of 1.5 M NaCl) [Fresco-Taboada 2014]
Variants in Peribacillus psychrosaccharolyticus: immobilization on calcium alginate or calcium pectate of the enzyme increases the 2'-deoxynucleoside synthesis effiency of the organism, method optimization, overview [Fernandez-Lucas 2007]
Subunits in Peribacillus psychrosaccharolyticus: homohexamer (6 * 16000, SDS-PAGE) [Fresco-Taboada 2014]
Molecular weight in Peribacillus psychrosaccharolyticus: 16000 Da (6 * 16000, SDS-PAGE) [Fresco-Taboada 2014]; 91400 Da (gel filtration) [Fresco-Taboada 2014]
pH optimum in Peribacillus psychrosaccharolyticus: 7 (assay at) [Fernandez-Lucas 2007]; 8 [Fresco-Taboada 2014]
Temperature optimum in Peribacillus psychrosaccharolyticus: 57 °C (assay at) [Fernandez-Lucas 2007]; 50 °C [Fresco-Taboada 2014]
pI in Peribacillus psychrosaccharolyticus: 4.6 (isoelectric focusing) [Fresco-Taboada 2014]
pH stability in Peribacillus psychrosaccharolyticus: 6-10 (the enzyme is stable in a pH range from 6.0 to 9.0, and retains more than 85% activity at pH 10.0) [Fresco-Taboada 2014]
Thermal stability in Peribacillus psychrosaccharolyticus: 4-90 °C (the enzyme is stable up to 50°C during 15 min) [Fresco-Taboada 2014]
Stability in Peribacillus psychrosaccharolyticus: the enzyme is stable when immobilized on PEI-agarose but shows no activity when immobilized on glyoxyl-agarose. The best stability is obtained using dextrane oxidized at 70% (w/v) [Fresco-Taboada 2014]
Cloning in Peribacillus psychrosaccharolyticus: expressed in Escherichia coli BL21(DE3) cells [Fresco-Taboada 2014]
Purification in Peribacillus psychrosaccharolyticus: Bio-Scale Mini UNOsphere Q column chromatography, and Superose 12 gel filtration [Fresco-Taboada 2014]
Application in Peribacillus psychrosaccharolyticus: synthesis (useful as biocatalyst, immobilization on calcium alginate or calcium pectate of the enzyme increases the 2'-deoxynucleoside synthesis effiency of the organism) [Fernandez-Lucas 2007]
Names used in Peribacillus psychrosaccharolyticus: nucleoside 2'-deoxyribosyltransferase type II [Fernandez-Lucas 2007]; NDT [Fresco-Taboada 2014]; nucleoside 2'-deoxyribosyltransferase [Fresco-Taboada 2014]

Protein in Lentilactobacillus hilgardii: A0A286R847 [Zhang 2018]
Natural substrates and products in Lentilactobacillus hilgardii: 2-deoxy-D-ribosyl-base1 + base2 -> 2-deoxy-D-ribosyl-base2 + base1 [Zhang 2018]
Substrates and products in Lentilactobacillus hilgardii: 2'-deoxyuridine + 2,6-diaminopurine -> 2,6-diaminopurine-2'-deoxyriboside + uracil [Zhang 2018]; 2'-deoxyuridine + 5-azacytosine -> 5-aza-2'-deoxycytidine + uracil [Zhang 2018]; 2'-deoxyuridine + 5-fluorocytosine -> 5-fluoro-2'-deoxycytidine + uracil [Zhang 2018]; NDT can directly transfer 2'-deoxyribosyl moiety from a 2'-deoxynucleoside donor to a nucleobase acceptor. LhNDT does not only catalyze the transfer between purines but also the transfer between pyrimidines [Zhang 2018]
Metals and ions in Lentilactobacillus hilgardii: Ca2+ (stabilizes the enzyme 1t 10-20 mM, Ca2+ markedly improves the thermostability of LhNDT, significantly stimulates the LhNDT activity up to 184% at 10 mM) [Zhang 2018]; Co2+ (significantly stimulates the LhNDT activity up to 146% at 10 mM) [Zhang 2018]; Mn2+ (significantly stimulates the LhNDT activity up to 127% at 10 mM) [Zhang 2018]; no significant changes are observed with Ba2+ and Cr3+ [Zhang 2018]; Ni2+ (significantly stimulates the LhNDT activity up to 138% at 10 mM) [Zhang 2018]; Zn2+ (significantly stimulates the LhNDT activity up to 124% at 10 mM) [Zhang 2018]
Inhibitors (-) in Lentilactobacillus hilgardii: EDTA (strong inhibition) [Zhang 2018]; Mg2+ (strong inhibition) [Zhang 2018]
Function in Lentilactobacillus hilgardii: evolution (NDTs are classified into two classes depending on their substrate specificity: NDT type I (PDT), specific for purine exchange, and NDT type II (NDT), which catalyzes the transfer between purines and/or pyrimidines. LhNDT is classified as a NDT type II) [Zhang 2018]
Subunits in Lentilactobacillus hilgardii: monomer (1 * 21000, recombinant His-tagged enzyme, SDS-PAGE and gel filtration) [Zhang 2018]; LhNDT is a monomer as revealed by gel filtration with or without addition of Ca2+ in elution buffer [Zhang 2018]
Molecular weight in Lentilactobacillus hilgardii: 22000 Da (recombinant His-tagged enzyme, gel filtration) [Zhang 2018]
pH optimum in Lentilactobacillus hilgardii: 5 (assay at) [Zhang 2018]
Temperature optimum in Lentilactobacillus hilgardii: 35-40 °C (assay at) [Zhang 2018]
pH stability in Lentilactobacillus hilgardii: 5-7.4 (purified recombinant LhNDT retains more than 90% of its original activity between after 1 h) [Zhang 2018]
Thermal stability in Lentilactobacillus hilgardii: LhNDT is thermosensitive. Ca2+ markedly improves the thermostability of LhNDT. The enzyme activity decreases sharply when no Ca2+ is added and is completely lost within 6 h at 35°C. Such inactivity is reversed significantly with the addition of Ca2+ at concentrations ranging from 5 mM to 20 mM, and 80 % of the initial activity could be maintained for at least 12 h at a concentration higher than 10 mM. Stability is most significantly enhanced in the presence of 15 mM Ca2+ (the specific concentration of Ca2+ is 0.106 mmol/mg). [Zhang 2018]; 30-35 °C (with the addition of 15 mM Ca2+, the thermostability of LhNDT is greatly promoted by 68 and 47 times at 30°C and 35°C, respectively. LhNDT retains approx. 40% activity after 1 h at 35°C) [Zhang 2018]; 60 °C (half-life of the free LrNDT is 17.9 min) [Zhang 2018]
Cloning in Lentilactobacillus hilgardii: gene ndt, DNA and amino acid sequence determination and analysis, sequence comparisons, recombinant expression of His-tagged enzyme in Escherichia coli strain BL21(DE3) [Zhang 2018]
Purification in Lentilactobacillus hilgardii: recombinant His-tagged enzyme from Escherichia coli strain BL21(DE3) by nickel affinity chromatography and gel filtration [Zhang 2018]
Application in Lentilactobacillus hilgardii: synthesis (compared with NPTs (EC 2.4.2.5), NDTs present the advantage of catalyzing transglycosylation reactions between purine or pyrimidine bases and nucleosides in one enzyme one-pot mode) [Zhang 2018]
Names used in Lentilactobacillus hilgardii: GQR93_14380 (locus name) [Zhang 2018]; LhNDT [Zhang 2018]; nucleoside 2'-deoxyribosyltransferase [Zhang 2018]

Protein in Lactobacillus sp.: studied in [Pistotnik 1999, Fernandez-Lucas 2007]
Natural substrates and products in Lactobacillus sp.: the enzyme participates in the nucleoside salvage pathway [Pistotnik 1999]; 2'-deoxy-D-ribosyl-uracil + adenine <=> 2'-deoxy-D-ribosyl-adenine + uracil [Fernandez-Lucas 2007]
Substrates and products in Lactobacillus sp.: dAMP + 2,6-dichloropurine -> adenine + 2,6-dichloropurin-9-yl-2'-deoxy-beta-D-ribose 5'-phosphate [Pistotnik 1999]; deoxyadenosine + 2-amino 6-methylmercaptopurine -> adenine + 9-(2-deoxy-beta-D-ribofuranosyl)-2-amino-6-methylmercaptopurine [Pistotnik 1999]; deoxyadenosine + 2-amino-6-hydroxy 8-mercaptopurine -> adenine + ? [Pistotnik 1999]; deoxyadenosine + 2-aminobenzimidazole -> adenine + ? [Pistotnik 1999]; deoxyadenosine + 2-hydroxybenzimidazole -> adenine + ? [Pistotnik 1999]; deoxyadenosine + 2-thiouracil -> adenine + deoxy-2-thiouridine [Pistotnik 1999]; deoxyadenosine + 4-amino-5-imidazole carboxamide -> adenine + ? [Pistotnik 1999]; deoxyadenosine + 5-fluorouracil -> adenine + deoxy-5-fluorouridine [Pistotnik 1999]; deoxyadenosine + 5-iodouracil -> adenine + deoxy-5-iodouridine [Pistotnik 1999]; deoxyadenosine + 6-azathymine -> adenine + deoxy-6-deazathymidine [Pistotnik 1999]; deoxyadenosine + 6-chloroguanine -> adenine + 2'-deoxy-6-chloroguanosine [Pistotnik 1999]; deoxyadenosine + 6-chloropurine -> adenine + 9-(2-deoxy-beta-D-ribofuranosyl)-6-chloropurine [Pistotnik 1999]; deoxyadenosine + 6-dimethylaminopurine -> adenine + 9-(2-deoxy-beta-D-ribofuranosyl)-6-dimethylaminopurine [Pistotnik 1999]; deoxyadenosine + 6-methylpurine -> adenine + 9-(2-deoxy-beta-D-ribofuranosyl)-6-methylpurine [Pistotnik 1999]; deoxyadenosine + ethyl 4-amino-1H-imidazole-5-carboxylate -> adenine + ethyl 4-amino-1-(2-deoxy-b-D-erythro-pentofuranosyl)-1H-imidazole-5-carboxylate [Pistotnik 1999]; 2'-deoxyadenosine + 5-chlorouracil <=> 2'-deoxy-D-ribosyl-5-chlorouracil + adenine [Fernandez-Lucas 2007]; 2'-deoxyadenosine + 5-fluorouracil <=> 2'-deoxy-5-fluorouridine + adenine [Fernandez-Lucas 2007]; the enzyme is selective for 6-aminopurine compared to 6-oxopurines and for 2'-deoxyuridine compared to thymidine [Fernandez-Lucas 2007]; thymidine + adenine <=> 2'-deoxy-D-ribosyl-adenine + thymine [Fernandez-Lucas 2007]
Specific activity in Lactobacillus sp.: method for determining enzyme activity by coupling the release of adenine from deoxyadenosine to the reaction catalyzed by pyruvate kinase/lactate dehydrogenase via adenine phosphoribosyltransferase and adenylate kinase [Pistotnik 1999]
Variants in Lactobacillus sp.: immobilization on calcium alginate or calcium pectate of the enzyme increases the 2'-deoxynucleoside synthesis effiency of the organism, method optimization, overview [Fernandez-Lucas 2007]
pH optimum in Lactobacillus sp.: 7 (assay at) [Fernandez-Lucas 2007]
Temperature optimum in Lactobacillus sp.: 57 °C (assay at) [Fernandez-Lucas 2007]
Application in Lactobacillus sp.: medicine (the low substrate specificity of the enzyme is used advantageously for synthesis of nucleoside analogs, some of them of medical interest) [Pistotnik 1999]; synthesis (useful as biocatalyst, immobilization on calcium alginate or calcium pectate of the enzyme increases the 2'-deoxynucleoside synthesis effiency of the organism) [Fernandez-Lucas 2007]
Names used in Lactobacillus sp.: nucleoside 2'-deoxyribosyltransferase type II [Fernandez-Lucas 2007]

Protein in Ligilactobacillus animalis: studied in [Britos 2016, Mendez 2018]
Natural substrates and products in Ligilactobacillus animalis: 2-deoxy-D-ribosyl-base1 + base2 -> 2-deoxy-D-ribosyl-base2 + base1 [Mendez 2018]
Substrates and products in Ligilactobacillus animalis: the DEAE-Sepharose-immobilized enzyme is used to obtain 5-fluorouracil-2'-deoxyriboside (floxuridine), 6-chloropurine-2'-deoxyriboside, 6-bromopurine-2'-deoxyriboside, 6-chloro-2-fluoropurine-2'-deoxyriboside, 5-bromo-2'-deoxyuridine, and 5-chloro-2'-deoxyuridine [Britos 2016]; 2'-deoxythymidine + 5-fluorouracil -> 5-fluoro-2'-deoxyuridine + thymine [Mendez 2018]; the recombinant enzyme exhibits hydrolytic activity for both purine and pyrimidine nucleosides [Mendez 2018]
Function in Ligilactobacillus animalis: evolution (enzyme LaNDT can be classified as 98 NDT type II) [Mendez 2018]; structure modeling of LaNDT [Mendez 2018]
Localisation in Ligilactobacillus animalis: soluble [Mendez 2018]
Variants in Ligilactobacillus animalis: immobilization of the purified recombinant enzyme for use as a biocatalyst. The biocatalyst stability is significantly enhanced by multipoint covalent immobilization using a hetero-functional support activated with nickel-chelates and glyoxyl groups to promote the irreversible multivalent attachment (Ni2+-Gx) through three reaction steps 1. affinity binding between the his-tag of the enzyme and the metals on the support, 2. covalent multi-valent attachment at alkaline pH by lysine residues attachment to the glyoxyl groups of the carrier and 3. mild reduction in order to turn the reversible Schiff's base formed into irreversible (secondary amino) bonds and transform the remaining aldehyde groups into inert hydroxyl moieties. The immobilized enzyme can be reused for more than 300 h and stored during almost 3 months without activity loss. The derivative (Ni2+-30 Gx-LaNDT) is able to biosynthesize 88 mg floxuridine/g biocatalyst after 1h of reaction. The floxuridine yield is not affected significantly when the biocatalyst obtained by affinity immobilization (Ni2+-LaNDT) is assayed, but a decrease of around 50% of enzymatic activity is observed when Ni2+-Gx-LaNDT derivative is used. Structure modeling of LaNDT is used to analyze the effect of immobilization on some of the physicochemical properties of the immobilized NDT, overview [Mendez 2018]
Subunits in Ligilactobacillus animalis: x * 27000, recombinant soluble enzyme, SDS-PAGE [Mendez 2018]
Storage in Ligilactobacillus animalis: 4°C, the recombinant immobilized enzyme can be stored during almost 3 months without activity loss. When storage stability at 4°C s evaluated, Ni2+-Gx-LaNDT retains full activity for more than 78 days, whereas Ni2+-LaNDT is inactive after 65 days [Mendez 2018]; 50°C, Ni2+-Gx-LaNDT biocatalyst is stable after 250 h of incubation at 50°C, a condition in which the ionic biocatalyst released part of its enzymatic charge during the first 6 h of incubation [Mendez 2018]
Cloning in Ligilactobacillus animalis: gene ndt, recombinant expression of His-tagged enzyme in Escherichia coli strain BL21(DE3) [Mendez 2018]
Purification in Ligilactobacillus animalis: recombinant His-tagged enzyme from Escherichia coli strain BL21(DE3) by nickel affinity chromatography, method optimization for LaNDT [Mendez 2018]
Application in Ligilactobacillus animalis: synthesis (the enzyme is used for a green bioprocess by employing an environmentally friendly methodology to produce floxuridine (5-fluoro-2'-deoxyuridine), a compound with proven anti-tumor activity. The enzyme as enzymatic biocatalyst meets the requirements of high activity, stability, and short reaction times needed for low-cost production in a future preparative application) [Mendez 2018]
Names used in Ligilactobacillus animalis: 2'-N-deoxyribosyltransferase [Britos 2016, Mendez 2018]; NDT [Britos 2016, Mendez 2018]; LaNDT [Mendez 2018]

Protein in Lactobacillus delbrueckii subsp. bulgaricus: ndt1 (Q1GC13) [Cruz 2022]
Substrates and products in Lactobacillus delbrueckii subsp. bulgaricus: 2'-deoxyuridine + adenine -> 2'-deoxyadenosine + uracil [Cruz 2022]; 6-methoxyguanosine + arabinosyluracil -> nelarabine + ? [Cruz 2022]
Variants in Lactobacillus delbrueckii subsp. bulgaricus: S104C (the mutant with wild type activity displays a 6 and 2fold enhanced long-term stability when stored at 55°C and 60°C, respectively) [Cruz 2022]; V63C (the mutant shows 59% activity compared to the wild type enzyme) [Cruz 2022]; V93C (the mutant shows 88% activity compared to the wild type enzyme) [Cruz 2022]; V93C/S104C (the mutant shows 54% activity compared to the wild type enzyme) [Cruz 2022]
Subunits in Lactobacillus delbrueckii subsp. bulgaricus: homohexamer [Cruz 2022]
pH optimum in Lactobacillus delbrueckii subsp. bulgaricus: 6.5 [Cruz 2022]
pH range in Lactobacillus delbrueckii subsp. bulgaricus: 6-8 (highly active at pH 6.0-8.0) [Cruz 2022]
Temperature optimum in Lactobacillus delbrueckii subsp. bulgaricus: 60 °C [Cruz 2022]
Temperature range in Lactobacillus delbrueckii subsp. bulgaricus: 40-75 °C (highly active between 40 and 75°C) [Cruz 2022]
Thermal stability in Lactobacillus delbrueckii subsp. bulgaricus: 55-60 °C (although the wild type enzyme loses about 50% of the initial activity in the first 4 h of incubation, almost no further drop in enzyme activity is observed until reaching 24 h of incubation at 55°C (23% relative activity). The wild type enzyme is inactive after 12 h at 60°C. The enzyme displays long-term stability when stored at 55°C in the presence of 1 mM dithiothreitol) [Cruz 2022]
Cloning in Lactobacillus delbrueckii subsp. bulgaricus: expressed in Escherichia coli BL21(DE3) cells [Cruz 2022]
Purification in Lactobacillus delbrueckii subsp. bulgaricus: ammonium sulfate precipitation and Superdex 200 gel filtration [Cruz 2022]
Names used in Lactobacillus delbrueckii subsp. bulgaricus: NDT [Cruz 2022]

Protein in Peribacillus psychrosaccharolyticus CECT 4074: studied in [Fernandez-Lucas 2007, Fresco-Taboada 2014]
Natural substrates and products in Peribacillus psychrosaccharolyticus CECT 4074: 2'-deoxy-D-ribosyl-uracil + adenine <=> 2'-deoxy-D-ribosyl-adenine + uracil [Fernandez-Lucas 2007]; 2-deoxy-D-ribosyl-base1 + base2 -> 2-deoxy-D-ribosyl-base2 + base1 [Fresco-Taboada 2014]
Substrates and products in Peribacillus psychrosaccharolyticus CECT 4074: 2'-deoxyadenosine + 5-chlorouracil <=> 2'-deoxy-D-ribosyl-5-chlorouracil + adenine [Fernandez-Lucas 2007]; 2'-deoxyadenosine + 5-fluorouracil <=> 2'-deoxy-5-fluorouridine + adenine [Fernandez-Lucas 2007]; the enzyme is selective for 6-aminopurine compared to 6-oxopurines and for 2'-deoxyuridine compared to thymidine [Fernandez-Lucas 2007]; thymidine + adenine <=> 2'-deoxy-D-ribosyl-adenine + thymine [Fernandez-Lucas 2007]; 2'-deoxyuridine + 5-trifluorothymine -> 5-trifluorothymidine + uracil [Fresco-Taboada 2014]; 2'-deoxyuridine + adenine -> 2'-deoxyadenosine + uracil [Fresco-Taboada 2014]; 2'-deoxyuridine + thymidine -> 2'-deoxythymidine + uracil [Fresco-Taboada 2014]; the enzyme is not able to interchange the deoxyribosyl moiety between ribonucleosides and is free of nucleoside phosphorylases traces [Fresco-Taboada 2014]

Protein in Psychrobacter immobilis / Weizmannia coagulans: studied in [Fernandez-Lucas 2007]
Natural substrates and products in Psychrobacter immobilis / Weizmannia coagulans: 2'-deoxy-D-ribosyl-uracil + adenine <=> 2'-deoxy-D-ribosyl-adenine + uracil [Fernandez-Lucas 2007]
Substrates and products in Psychrobacter immobilis / Weizmannia coagulans: 2'-deoxyadenosine + 5-chlorouracil <=> 2'-deoxy-D-ribosyl-5-chlorouracil + adenine [Fernandez-Lucas 2007]; 2'-deoxyadenosine + 5-fluorouracil <=> 2'-deoxy-5-fluorouridine + adenine [Fernandez-Lucas 2007]; the enzyme is selective for 6-aminopurine compared to 6-oxopurines and for 2'-deoxyuridine compared to thymidine [Fernandez-Lucas 2007]; thymidine + adenine <=> 2'-deoxy-D-ribosyl-adenine + thymine [Fernandez-Lucas 2007]
Variants in Psychrobacter immobilis / Weizmannia coagulans: immobilization on calcium alginate or calcium pectate of the enzyme increases the 2'-deoxynucleoside synthesis effiency of the organism, method optimization, overview [Fernandez-Lucas 2007]
pH optimum in Psychrobacter immobilis / Weizmannia coagulans: 7 (assay at) [Fernandez-Lucas 2007]
Temperature optimum in Psychrobacter immobilis / Weizmannia coagulans: 57 °C (assay at) [Fernandez-Lucas 2007]
Application in Psychrobacter immobilis / Weizmannia coagulans: synthesis (useful as biocatalyst, immobilization on calcium alginate or calcium pectate of the enzyme increases the 2'-deoxynucleoside synthesis effiency of the organism) [Fernandez-Lucas 2007]
Names used in Psychrobacter immobilis / Weizmannia coagulans: nucleoside 2'-deoxyribosyltransferase type II [Fernandez-Lucas 2007]

Protein in Trypanosoma brucei: studied in [Bosch 2006]
Reaction and mechanism in Trypanosoma brucei: 2-deoxy-D-ribosyl-base1 + base2 = 2-deoxy-D-ribosyl-base2 + base1 (Glu90 is a catalytic active site residue, ligand binding and active site structures, overview) [Bosch 2006]
Natural substrates and products in Trypanosoma brucei: the enzyme is important in the salvage pathway of nucleoside recycling, Trypanosoma brucei lacks enzymes of de novo purine biosynthesis [Bosch 2006]
Subunits in Trypanosoma brucei: ligand binding and active site structures, overview [Bosch 2006]
Crystal structure in Trypanosoma brucei: purified recombinant selenomethionine-labeled enzyme free or in complex with benzo[cd]indol-2(1H)-one, 5-aminoisoquinoline, 2-ethylbenzyl alcohol, or 1-methylquinoline-2(1H)-one, fragment cocktail crystallography, X-ray diffraction structure determination and analysis at 1.5-1.8 A resolution, SAD X-ray techniques [Bosch 2006]
Cloning in Trypanosoma brucei: expression of His-tagged wild-type and selenomethionine-labeled enzymes in Escherichia coli [Bosch 2006]
Purification in Trypanosoma brucei: recombinant His-tagged wild-type and selenomethionine-labeled enzymes from Escherichia coli to homogeneity by nickel affinity chromatography and gel filtration [Bosch 2006]
Names used in Trypanosoma brucei: NDRT [Bosch 2006]; nucleoside 2-deoxyribosyltransferase [Bosch 2006]

References:
[Pistotnik 1999] Pistotnik, E.; Sakamoto, H.; Pochet, S.; Namane, A.; Barzu, O. Assay of nucleoside 2-deoxyribosyltransferase activity with pyruvate kinase/lactate dehydrogenase coupling system (1999), Anal. Biochem., 271, 192-193.
[Fernandez-Lucas 2007] Fernandez-Lucas, J.; Condezo, L.A.; Martinez-Lagos, F.; Sinisterra, J.V. Synthesis of 2-deoxyibosylnucleosides using new 2-deoxyribosyltransferase microorganism producers (2007), Enzyme Microb. Technol., 40, 1147-1155.
[Bosch 2006] Bosch, J.; Robien, M.A.; Mehlin, C.; Boni, E.; Riechers, A.; Buckner, F.S.; Van Voorhis, W.C.; Myler, P.J.; Worthey, E.A.; DeTitta, G.; Luft, J.R.; Lauricella, A.; Gulde, S.; Anderson, L.A.; Kalyuzhniy, O.; Neely, H.M.; Ross, J.; Earnest, T.N.; Soltis, M.; Schoenfeld, L.; Zucker, F.; Merritt, E.A.; Fan, E.; Verlinde, C.L.; Hol, W.G. Using fragment cocktail crystallography to assist inhibitor design of Trypanosoma brucei nucleoside 2-deoxyribosyltransferase (2006), J. Med. Chem., 49, 5939-5946.
[Britos 2016] Britos, C.; Lapponi, M.; Cappa, V.; Rivero, C.; Trelles, J. Biotransformation of halogenated nucleosides by immobilized Lactobacillus animalis 2'-N-deoxyribosyltransferase (2016), J. Fluor. Chem., 186, 91-96.
[Fresco-Taboada 2014] Fresco-Taboada, A.; Serra, I.; Fernandez-Lucas, J.; Acebal, C.; Arroyo, M.; Terreni, M.; de la Mata, I. Nucleoside 2'-deoxyribosyltransferase from psychrophilic bacterium Bacillus psychrosaccharolyticus - preparation of an immobilized biocatalyst for the enzymatic synthesis of therapeutic nucleosides (2014), Molecules, 19, 11231-11249.
[Crespo 2017] Crespo, N.; Sanchez-Murcia, P.A.; Gago, F.; Cejudo-Sanches, J.; Galmes, M.A.; Fernandez-Lucas, J.; Mancheno, J.M. 2'-Deoxyribosyltransferase from Leishmania mexicana, an efficient biocatalyst for one-pot, one-step synthesis of nucleosides from poorly soluble purine bases (2017), Appl. Microbiol. Biotechnol., 101, 7187-7200 .
[Del Arco 2018] Del Arco, J.; Sanchez-Murcia, P.A.; Mancheno, J.M.; Gago, F.; Fernandez-Lucas, J. Characterization of an atypical, thermostable, organic solvent- and acid-tolerant 2'-deoxyribosyltransferase from Chroococcidiopsis thermalis (2018), Appl. Microbiol. Biotechnol., 102, 6947-6957 .
[Zhang 2018] Zhang, J.; Zhou, Y.; Liu, K.; Chu, J.; Zhang, Y.; He, B. Ca2+-induced stabilization of the nucleoside 2'-deoxyribosyltransferase from Lactobacillus hilgardii ZJS01 Characteristics and application in nucleosides synthesis (2018), Int. J. Biol. Macromol., 106, 963-968 .
[Mendez 2018] Mendez, M.B.; Rivero, C.W.; Lopez-Gallego, F.; Guisan, J.M.; Trelles, J.A. Development of a high efficient biocatalyst by oriented covalent immobilization of a novel recombinant 2-N-deoxyribosyltransferase from Lactobacillus animalis (2018), J. Biotechnol., 270, 39-43 .
[Cruz 2022] Cruz, G.; Acosta, J.; Mancheno, J.M.; Del Arco, J.; Fernandez-Lucas, J. Rational design of a thermostable 2-deoxyribosyltransferase for nelarabine production by prediction of disulfide bond engineering sites (2022), Int. J. Mol. Sci., 23, 11806.